Reaction: protoheme,donor:oxygen oxidoreductase (mycobilin-producing)
KEGG reaction R11742

Equation
Heme + 3 Reduced acceptor + 3 Oxygen <=> Mycobilin b + Fe2+ + 3 Acceptor + 3 H2O

Compounds
- H2O (C00001, H2O)
- Oxygen (C00007, O2)
- Acceptor (C00028)
- Reduced acceptor (C00030)
- Heme (C00032, C34H32FeN4O4)
- Fe2+ (C14818, Fe)
- Mycobilin b (C21625, C34H34N4O7)

Enzymes
- heme oxygenase (mycobilin-producing) (EC 1.14.99.57)

Cross-references
- RHEA: 52239
